carvone
Homo sapiens, Comparative Toxicogenomics Database, MeSH C006923

Carvone results in decreased expression of mRNA:
- ITGB1, MMP14, MMP2, MMP9, TIMP1, VEGFA (PMID 37059214)

Carvone results in increased expression of mRNA:
- CYP1A1 (PMID 29191726)
- GNRH1 (PMID 10566683)

Carvone results in decreased expression of protein:
- HIF1A, VEGFA (PMID 37059214)

Carvone results in increased expression of protein:
- RHOA, RHOB (PMID 12671036)

Carvone results in increased secretion of protein:
- GNRH1 (PMID 10566683)

Carvone results in decreased activity of protein:
- MMP9 (PMID 37059214)

Carvone results in decreased phosphorylation of protein:
- PTK2 (PMID 37059214)

Interactions in context:
- [carvone co-treated with Limonene] inhibits the reaction [Tetrachlorodibenzodioxin results in increased activity of AHR protein] (PMID 29191726)
- carvone inhibits the reaction [Tetrachlorodibenzodioxin results in increased activity of AHR protein] (PMID 29191726)
- carvone inhibits the reaction [Tetrachlorodibenzodioxin results in increased expression of CYP1A1 mRNA] (PMID 29191726)
- carvone promotes the reaction [gamma-Aminobutyric Acid results in increased activity of [GABRA1 protein binds to GABRB2 protein binds to GABRG2 protein]] (PMID 15588619)
- carvone results in decreased expression of and affects the localization of ITGB1 protein (PMID 37059214)
- carvone results in decreased activity of and results in decreased secretion of MMP2 protein (PMID 37059214)
- Mevalonic Acid affects the reaction [carvone results in increased expression of RHOA protein] (PMID 12671036)
- Mevalonic Acid affects the reaction [carvone results in increased expression of RHOB protein] (PMID 12671036)

Effects on cell and tissue processes:
- carvone results in increased apoptotic process, in Breast, Cell Line, Tumor (PMID 37059214)
- carvone results in increased apoptotic process, in MCF-7 Cells (PMID 37059214)
- carvone results in decreased cell chemotaxis, in Breast, Cell Line, Tumor (PMID 37059214)
- carvone results in decreased cell population proliferation, in Breast, Cell Line, Tumor (PMID 37059214)
- carvone results in decreased cell population proliferation, in MCF-7 Cells (PMID 37059214)
- carvone results in decreased cell-substrate adhesion, in Breast, Cell Line, Tumor (PMID 37059214)
- carvone results in decreased cell-substrate adhesion, in MCF-7 Cells (PMID 37059214)
- carvone results in decreased cellular metabolic process, in MCF-7 Cells (PMID 37059214)
- carvone results in decreased cellular metabolic process, in Breast, Cell Line, Tumor (PMID 37059214)
- [carvone affects mitotic cell cycle process] which results in increased G2/M transition of mitotic cell cycle, in Breast, Cell Line, Tumor (PMID 37059214)
- [carvone affects mitotic cell cycle process] which results in increased G2/M transition of mitotic cell cycle, in MCF-7 Cells (PMID 37059214)
- carvone affects mitotic cell cycle process, in Breast, Cell Line, Tumor (PMID 37059214)
- carvone affects mitotic cell cycle process, in MCF-7 Cells (PMID 37059214)
- [carvone affects mitotic cell cycle process] which results in decreased mitotic S phase, in Breast, Cell Line, Tumor (PMID 37059214)
- [carvone affects mitotic cell cycle process] which results in decreased mitotic S phase, in MCF-7 Cells (PMID 37059214)
- carvone results in increased necrotic cell death, in Breast, Cell Line, Tumor (PMID 37059214)
- carvone results in increased necrotic cell death, in MCF-7 Cells (PMID 37059214)
- carvone inhibits the reaction [TNF protein results in increased positive regulation of neutrophil aggregation], in Neutrophils (PMID 14668091)
- carvone results in increased regulation of blood pressure, in Cardiovascular System (PMID 11287388)
- carvone results in decreased wound healing, spreading of cells, in Breast, Cell Line, Tumor (PMID 37059214)
